# ITGB6-FYN-FN1 complex

Organism: Homo sapiens
Source: CORUM
Purification: coimmunoprecipitation
Reference: PMID 12917446

Integrin beta6 signaling activates Fyn and thus promotes oral cancer progression.

Subunits (3):
- FYN (FYN proto-oncogene, Src family tyrosine kinase): Tyrosine-protein kinase Fyn
- FN1 (fibronectin 1): Fibronectin
- ITGB6 (integrin subunit beta 6): Integrin beta-6

Functions: integrin-mediated signaling pathway; intracellular signal transduction
